EC 1.5.1.3: dihydrofolate reductase (BRENDA) (part 31 of 34)
Reaction: 5,6,7,8-tetrahydrofolate + NADP+ = 7,8-dihydrofolate + NADPH + H+

Purification:
- 2 forms; Bos taurus [Baumann 1975]
- 2 forms: mutant-type and wild type enzyme in a single organism; Enterococcus faecium [Nixon 1968]
- affinity chromatography; Homo sapiens [Chazarra 2010]
- amethopterin-resistant strain; Enterococcus faecium [Nixon 1968, D'Souza 1972]
- baby hamster kidney cells, 2 forms: I, II; Cricetulus sp. [Haenggi 1974]
- bifunctional enzyme: pteridine reductase-dihydrofolate reductase; Crithidia fasciculata [Oe 1983]
- calf; Bos taurus [Kaufman 1974]
- cultured mammalian cells, overview; Homo sapiens [Gauldie 1973]
- dihydrofolate reductase-thymidylate synthase EC 2.1.1.45; Crithidia fasciculata [Ferone 1980]
- enzyme complex with dihydrofolate reductase activity, thymidylate synthase activity and three other polypeptides of unknown function; Daucus carota [Toth 1987]
- Escherichia coli B, R-plasmid enzyme; Escherichia coli [Smith 1979a]
- fragments, partial; Escherichia coli [Hall 1989]
- green algae, thymidylate synthase and dihydrofolate reductase cannot be dissociated from each other; Tetradesmus obliquus [Bachmann 1987]
- HiPrep 16/10 SP-XL column chromatography; Moritella profunda [Evans 2010]
- isoform IIa; Crithidia fasciculata [Iwai 1981]
- isozyme hDHFR-2 from hdrB gene overexpressed in Escherichia coli; Haloferax volcanii [Ortenberg 2000]
- isozyme type II; Escherichia coli [Smith 1979a]
- isozymes I and II; Lacticaseibacillus casei [Gundersen 1972]
- large quantities of recombinant wild-type enzyme from Escherichia coli, purification of mutants L30K, A31K and double mutant L30K/A31K recombinant from Escherichia coli; Haloferax volcanii [Blecher 1993]
- methotrexate-affinity chromatography; Crithidia fasciculata, Plasmodium berghei [Ferone 1980]
- methotrexate-resistant mutant: large-scale; Escherichia coli [Poe 1972]
- methotrexate-resistant strain; Streptococcus pneumoniae [Sirotnak 1971]
- methotrexate-sensitive and methotrexate resistant cells; Cricetulus griseus [Gupta 1977a]
- methotrexate-Sepharose column chromatography, SP-Sepharose column chromatography, and Sephacryl S-200 and gel filtration; Trypanosoma brucei [Vanichtanankul 2011]
- native enzyme partially by purification of mitochondria; Mus musculus, Rattus norvegicus [Hughes 2015]
- Ni-NTA column chromatography; Bombyx mori [Wang 2012]
- Ni-NTA resin column chromatography; Mycobacterium tuberculosis [Czekster 2011]
- nickel affinity column chromatography; Bacillus anthracis [Beierlein 2010]
- overview; Salmonella enterica subsp. enterica serovar Typhimurium, Mus musculus, Saccharomyces cerevisiae, Bos taurus, Tequatrovirus T4, Cricetulus sp., Sus scrofa, Enterococcus faecalis, Enterococcus faecium, Tetradesmus obliquus, Glycine max, Daucus carota [Kaufman 1974, Huennekens 1976, Cella 1993]
- partial; Enterococcus faecalis [Blakley 1961]
- phage type 179, R-plasmid enzyme, isozyme type III; Salmonella enterica subsp. enterica serovar Typhimurium [Joyner 1984]
- pteroyllysine-agarose; Lacticaseibacillus casei [Pastore 1974]
- purification by amethopterin-agarose affinity chromatography; Mus musculus [Gauldie 1972]
- purification by methotrexate-affinity chromatography; Mus musculus [Chello 1972]
- recombinant bifunctional protein from Escherichia coli; Trypanosoma brucei [Gamarro 1995]
- recombinant C-terminally StrepII-tagged DHFR from Escherichia coli strain BL21(DE3)pLysS by affinity chromatography and tag cleavage with thrombin, followed by another step of affinity chromatography and gell filtration; Enterococcus faecalis [Bourne 2014]
- recombinant enzyme; Homo sapiens, Danio rerio [Kao 2008, Beierlein 2008]
- recombinant enzyme from Escherichia coli; Leishmania major, Thermotoga maritima, Escherichia coli [Nare 1997, Wilquet 1998, Groff 2009]
- recombinant enzyme from Escherichia coli by methotrexate affinity chromatography; Cryptosporidium hominis [Bolstad 2008]
- recombinant from Escherichia coli; Candida albicans, Human gammaherpesvirus 8, Plasmodium vivax [Baccanari 1989, Cinquina 2000, Tahar 2001]
- recombinant GST-tagged enzyme from Escherichia coli by glutathione affinity chromatography, the tag is cleaved off; Babesia gibsoni [Aboge 2008]
- recombinant His-tagged enzyme by metal affinity chromatography; Bacillus anthracis [Bourne 2009]
- recombinant His-tagged enzyme from Escherichia coli; Trypanosoma brucei brucei [Tassone 2021]
- recombinant His-tagged enzyme from Escherichia coli by two steps of nickel affinity chromatography with Ulp1 protease cleavage after the first step; Pneumocystis carinii, Pneumocystis jirovecii [Cody 2009b]
- recombinant His-tagged enzyme from Escherichia coli strain BL21(DE3) by nickel affinity chromatography and dialysis; Schistosoma mansoni [Serrao 2017]
- recombinant His-tagged enzyme from Escherichia coli strain BL21(DE3) by nickel affinity chromatography and gel filtration; Klebsiella pneumoniae [Lamb 2014]
- recombinant His-tagged enzyme from Escherichia coli strain BL21(DE3) by nickel affinity chromatography and gel filtration to homogeneity; Bacillus anthracis [Beierlein 2009]
- recombinant His-tagged enzyme from Escherichia coli strain M15(pREP4) by nickel affinity chromatography; Trypanosoma cruzi, Leishmania braziliensis, Leishmania panamensis [Osorio 2013]
- recombinant His-tagged mutant V77A/I130M/I138V from Escherichia colii strain M15 by nickel affinity chromatography; Bacillus anthracis [Beierlein 2008]
- recombinant His-tagged wild-type and mutant enzmyes from Escherichia coli strain BL21(DE3) by nickel affinity chromatography; Staphylococcus aureus [Frey 2009]
- recombinant His-tagged wild-type and mutant enzymes from Escherichia coli Rosetta Gami B (DE3) by nickel affinity chromatography, and tag cleavage through the SUMO protease Ulp1, followed by another step of nickel affinity chromatography to remove the tag; Homo sapiens, Pneumocystis carinii [Cody 2013]
- recombinant His-tagged wild-type enzyme from Escherichia coli Rosetta Gami B (DE3) by nickel affinity chromatography, and tag cleavage through the SUMO protease Ulp1, followed by another step of nickel affinity chromatography to remove the tag; Pneumocystis jirovecii [Cody 2013]
- recombinant His-tagged wild-type mDHFR and modified mDHFR-43pEthF enzymes from Escherichia coli strain XL1-Blue by nickel affinity chromatography; Mus musculus [Lim 2014]
- recombinant His6-tagged enzyme from Escherichia coli by nickel affinity chromatography, and gel filtration; Trypanosoma cruzi [Labine 2020]
- recombinant His6-tagged enzyme from Escherichia coli strain BL21(DE3) by nickel affinity chromatography; Brugia malayi [Perez-Abraham 2016]
- recombinant protein, using Ni-NTA resin and imidazole concentration in the wash buffer is changed from 25 mM to 100 mM; Brugia malayi, Wuchereria bancrofti [Tobias 2018]
- recombinant purified from Escherichia coli; Pneumocystis carinii [Ma 2000, Delves 1993]
- recombinant Trypanosoma brucei Tsf-DHFR-TS from Escherichia coli strain BL21 Star (DE3) by methotrexate affinity chromatography and gel filtration; Trypanosoma brucei [Gibson 2016]
- recombinant wild-type and mutant enzymes from Escherichia coli strain BL21 (AI) by adsorption chromatography and gel filtration; Staphylococcus aureus [Heaslet 2009]
- recombinant wild-type and mutant enzymes from Escherichia coli strain BL21 (DE3); Homo sapiens [Gangjee 2009b]
- recombinant wild-type and mutant enzymes from Escherichia coli strain BL21(DE3) by ammonium sulfate fractionation, methotrexate affinity chromatography, dialysis and anion exchange chromatography; Homo sapiens [Cody 2009b]
- refolding and purification of wild-type and mutant enzymes from inclusion bodies in Escherichia coli; Plasmodium falciparum [Sirawaraporn 1997]
- single-step purification on pteridine matrices; Lacticaseibacillus casei [Dann 1972]
- strain MB 3746, MB 3747; Escherichia coli [Poe 1979]
- trimethoprim-resistant; Escherichia coli [Baccanari 1975, Baccanari 1977, Poe 1979, Smith 1979a]
- using affinity chromatography; Escherichia coli, Shewanella violacea, Photobacterium profundum, Moritella yayanosii, Moritella japonica [Murakami 2010]
- using gel filtration; Escherichia coli [Batruch 2010]
- using Ni-NTA chromatography; Streptococcus pneumoniae [Lee 2010]
- via methotrexate-amino-ethyl starch; Gallus gallus [Mell 1968]
- Walker 256 carcinosarcoma cells; Rattus norvegicus [Johnson 1982]
- wild type and methotrexate-resistant cells; Cricetulus sp. [Nakamura 1972]
- wild-type and mutants from high expression vector pCOCK, large scale purification; Escherichia coli [Shaw 1999]
- wild-type enzyme readily aggregates at 2 mg/ml; Plasmodium falciparum [Japrung 2005]
- wild-type, seleno-containing and telluro-containing enzymes; Escherichia coli [Boles 1995]

Renaturation:
- both the chaperone systems GroEL (minichaperone) and GroEL-GroES prevent thermal aggregation and assist in refolding of DHFR; Danio rerio [BRENDA reference 764013]
- denaturation with 4 M urea, no renaturation by removing urea by dialysis; Crithidia fasciculata [Iwai 1981]
- enzyme denatured with 8 M urea cannot be renatured by removal of urea; Glycine max [Reddy 1976]
- kinetic of refolding upon dilution of unfolded enzyme in 4.5 M urea to 1.29 M urea; Escherichia coli [Frieden 1990]
- NMR measurements of amide proton exchange protection during folding in the presence of methotrextae and ATP either free in solution or inside the stable cavity formed between a single ring variant of GroEL, SR1, and GroES chaperonins. In the SR1-GroES-mediated reaction, recovery of dihydrofolate reductase is twofold higher than in the spontaneous reaction. In both reactions, folding follows the same trajectories; Homo sapiens [Horst 2007]
- refolding after solubilisation from inclusion bodies with 4 M guanidium hydrochloride in 0.5% polyethylene glycol 1450, pH 7.0; Pneumocystis carinii [Delves 1993]
- refolding of enzyme reversibly unfolded in 7 M urea, effect of several peptide fragments, derived from limited proteolytic cleavage of dihydrofolate reductase on the attainment of the folded state; Escherichia coli [Hall 1989]
- refolding of recombinant enzymes from inclusion bodies due to expression in E. coli; Plasmodium falciparum [Sirawaraporn 1997]
- sodium docecyl sulfate causes irreversible inactivation; Lacticaseibacillus casei [Dann 1972]
- study on kinetic folding of urea-denatured dihydrofolate reductase and comparison with Haloferax volcanii enzyme. Folding follows similar kinetics for both enzymes, with a 5-ms stopped-flow burst-phase species that folds to the native state through two sequential intermediateswith relaxation times of 0.1-3 sec and 25-100 sec. The unfolding of Haloferax volcanii enzyme at low ionic strength is relatively slow. Increased KCl concentrations slow the urea-induced unfolding of both enzymes, but much less than expected from equilibrium studies. Unfolding rates are relatively independent of ionic strength; Escherichia coli [Gloss 2008]
- study on kinetic folding of urea-denaturedc dihydrofolate reductase and comparison with Escherichia coli enzyme. Folding follows similar kinetics for both enzymes, with a 5-ms stopped-flow burst-phase species that folds to the native state through two sequential intermediateswith relaxation times of 0.1-3 sec and 25-100 sec. The unfolding of Haloferax volcanii enzyme at low ionic strength is relatively slow. Increased KCl concentrations slow the urea-induced unfolding of both enzymes, but much less than expected from equilibrium studies. Unfolding rates are relatively independent of ionic strength; Haloferax volcanii [Gloss 2008]
- very fast and total reconstitution of active recombinant wild-type enzyme from inclusion bodies due to overexpression in E. coli by 6 M guanidine hydrochloride followed by dilution into 1 M NaCl or KCl solution; Haloferax volcanii [Blecher 1993]
- wild-type and mutant, renaturation from inclusion bodies due to expression in E. coli, 200 mM KCl, 20 mM potassium phosphate, pH 7.0, 0.1 mM EDTA, 10 mM dithiothreitol; Plasmodium vivax [Tahar 2001]

References:
[Hall 1989] Hall, J.G.; Frieden, C. Protein fragments as probes in the study of protein folding mechanisms: differential effects of dihydrofolate reductase fragments on the refolding of the intact protein (1989), Proc. Natl. Acad. Sci. USA, 86, 3060-3064.
[Frieden 1990] Frieden, C. Refolding of Escherichia coli dihydrofolate reductase: sequential formation of substrate binding sites (1990), Proc. Natl. Acad. Sci. USA, 87, 4413-4416.
[Dann 1972] Dann, J.G.; Harding, N.G.L.; Newbold, P.C.H.; Whiteley, J.M. Single-step purification of dihydrofolate reductases on pteridine matrices (1972), Biochem. J., 127, 28P-29P.
[Chello 1972] Chello, P.L.; Cashmore, A.R.; Jacobs, S.A.; Bertino, J.R. Improved purification of tetrahydrofolate dehydrogenase from L1210 leukemia by affinity chromatography (1972), Biochim. Biophys. Acta, 268, 30-34.
[Pastore 1974] Pastore, E.J.; Plante, L.T.; Kisliuk, R.L. Pteroyllysine-agarose in the purification of dihydrofolate reductase (1974), Methods Enzymol., 34, 281-288.
[Kaufman 1974] Kaufman, B.T. Methotrexate-agarose in the purification of dihydrofolate reductase (1974), Methods Enzymol., 34, 272-281.
[Gauldie 1972] Gauldie, J.; Hillicoat, B.L. Purification of tetrahydrofolate dehydrogenase by affinity chromatography (1972), Biochim. Biophys. Acta, 268, 35-40.
[Huennekens 1976] Huennekens, F.M.; Vitols, K.S.; Whiteley, J.M.; Neef, V.G. Dihydrofolate reductase (1976), Methods Cancer Res., 13, 199-225.
[Gundersen 1972] Gundersen, L.E.; Dunlap, R.B.; Harding, N.G.L.; Freisheim, J.H.; Otting, F.; Huennekens, F.M. Dihydrofolate reductase from amethopterin-resistant Lactobacillus casei (1972), Biochemistry, 11, 1018-1023.
[Poe 1972] Poe, M.; Greenfield, N.J.; Hirshfield, J.M.; Williams, M.N.; Hoogsteen, K. Dihydrofolate reductase. Purification and characterization of the enzyme from an amethopterin-resistant mutant of Escherichia coli (1972), Biochemistry, 11, 1023-1030.
[Oe 1983] Oe, H.; Kohashi, M.; Iwai, K. The occurence and properties of pteridine reductase: dihydrofolate reductase in Crithidia fasciculata (1983), Agric. Biol. Chem., 47, 251-258.
[Ferone 1980] Ferone, R.; Roland, S. Dihydrofolate reductase: thymidylate synthase, a bifunctional polypeptide from Crithidia fasciculata (1980), Proc. Natl. Acad. Sci. USA, 77, 5802-5806.
[Iwai 1981] Iwai, K.; Kohashi, M.; Oe, H. Purification and properties of dihydrofolate reductase from Crithidia fasciculata (1981), Agric. Biol. Chem., 45, 113-120.
[Sirotnak 1971] Sirotnak, F.M.; Salser, J.S. Dihydrofolate reductase from Diplococcus pneumoniae. Purification, amino acid composition, and N-terminal amino acid analysis (1971), Arch. Biochem. Biophys., 145, 268-275.
[Nixon 1968] Nixon, P.F.; Blakley, R.J. Dihydrofolate reductase of Streptococcus faecium. II. Purification and some properties of two dihydrofolate reductases from the amethopterin-resistant mutant Streptococcus faecium var. durans strain A (1968), J. Biol. Chem., 243, 4722-4731.
[D'Souza 1972] D'Souza, L.; Warwick, P.E.; Freisheim, J.H. Purification and properties of dihydrofolate reductase from an amethopterin-resistant strain of Streptococcus faecium (1972), Biochemistry, 11, 1528-1534.
[Blakley 1961] Blakley, R.L.; McDougall, B.M. Dihydrofolic reductase from Streptococcus faecalis R (1961), J. Biol. Chem., 236, 1163-1167.
[Baccanari 1975] Baccanari, D.; Phillips, A.; Smith, S.; Sinski, D.; Burchall, J. Purification and properties of Escherichia coli dihydrofolate reductase (1975), Biochemistry, 14, 5267-5273.
[Baccanari 1977] Baccanari, D.P.; Averett, D.; Briggs, C.; Burchall, J. Escherichia coli dihydrofolate reductase: isolation and characterization of two isozymes (1977), Biochemistry, 16, 3566-3572.
[Poe 1979] Poe, M.; Breeze, A.S.; Wu, J.K.; Short, C.R.; Hoogsteen, K. Dihydrofolate reductase from trimethoprim-resistant Escherichia coli MB 3746 and MB 3747. Purification, amino acid composition, and some kinetic properties (1979), J. Biol. Chem., 254, 1799-1805.
[Joyner 1984] Joyner, S.S.; Fling, M.E.; Stone, D.; Baccanari, D.P. Characterization of an R-plasmid dihydrofolate reductase with a monomeric structure (1984), J. Biol. Chem., 259, 5851-5856.
[Reddy 1976] Reddy, V.A.; Rao, N.A. Dihydrofolate reductase from soybean seedlings. Characterization of the enzyme purified by affinity chromatography (1976), Arch. Biochem. Biophys., 174, 675-683.
[Smith 1979a] Smith, S.L.; Stone, D.; Novak, P.; Baccanari, D.P.; Burchall, J.J. R plasmid dihydrofolate reductase with subunit structure (1979), J. Biol. Chem., 254, 6222-6225.
[Baccanari 1989] Baccanari, D.P.; Tansik, R.L.; Joyner, S.S.; Fling, M.E.; Smith, P.L. Characterization of Candida albicans dihydrofolate reductase (1989), J. Biol. Chem., 264, 1100-1107.
[Bachmann 1987] Bachmann, B.; Follmann, H. Deoxyribonucleotide biosynthesis in green algae: characterization of thymidylate synthase-dihydrofolate reductase in Scenedesmus obliquus (1987), Arch. Biochem. Biophys., 256, 244-252.
[Toth 1987] Toth, I.; Lazar, G.; Goodman, H.M. Purification and immunochemical charaterization of a dihydrofolate reductase-thymidylate synthase enzyme complex from wild-carrot cells (1987), EMBO J., 6, 1853-1858.
[Gupta 1977a] Gupta, R.S.; Flintoff, W.F.; Siminovitch, L. Purification and properties of dihydrofolate reductase from methotrexate-sensitive and methotrexate-resistant Chinese hamster ovary cells (1977), Can. J. Biochem., 55, 445-452.
[Haenggi 1974] Haenggi, U.J.; Littlefield, J.W. Isolation and characterization of the multiple forms of dihydrofolate reductase from methotrexate-resistant hamster cells (1974), J. Biol. Chem., 249, 1390-1397.
[Mell 1968] Mell, G.P.; Whiteley, J.M.; Huennekens, F.M. Purification of dihydrofolate reductase via amethopterin-aminoethyl starch (1968), J. Biol. Chem., 243, 6074-6075.
[Gauldie 1973] Gauldie, J.; Marshall, L.; Hillcoat, B.L. Purification and properties of dihydrofolate reductase from cultured mammalian cells (1973), Biochem. J., 133, 349-356.
[Nakamura 1972] Nakamura, H.; Littlefield, J.W. Purification, properties, and synthesis of dihydrofolate reductase from wild type and methotrexate-resistant hamster cells (1972), J. Biol. Chem., 247, 179-187.
[Baumann 1975] Baumann, H.; Wilson, K.L. Dihydrofolate reductase from bovine liver. Enzymatic and structural properties (1975), Eur. J. Biochem., 60, 9-15.
[Johnson 1982] Johnson, S.J.; Gupta, S.V.; Stevenson, K.J.; Freisheim, J.H. Purification and characterization of dihydrofolate reductase from Walker 256 carcinosarcoma (1982), Can. J. Biochem., 60, 1132-1142.
[Ma 2000] Ma, L.; Kovacs, J.A. Expression and characterization of recombinant human-derived Pneumocystis carinii dihydrofolate reductase (2000), Antimicrob. Agents Chemother., 44, 3092-3096.
[Boles 1995] Boles, J.O.; Lewinski, K.; Kuncle, M.G.; Hatada, M.; Lebioda, L.; Dunlap, R.B.; Odom, J.D. Expression, characterization and crystallographic analysis of telluromethionyl dihydrofolate reductase (1995), Acta Crystallogr. Sect. D, 51, 731-739.
[Delves 1993] Delves, C.J.; Ballantine, S.P.; Tansik, R.L.; Baccanari, D.P.; Stammers, D.K. Refolding of recombinant Pneumocystis carinii dihydrofolate reductase and characterization of the enzyme (1993), Protein Expr. Purif., 4, 16-23.
[Ortenberg 2000] Ortenberg, R.; Rozenblatt-Rosen, O.; Mevarech, M. The extremely halophilic archaeon Haloferax volcanii has two very different dihydrofolate reductases (2000), Mol. Microbiol., 35, 1493-1505.
[Gamarro 1995] Gamarro, F.; Yu, P.L.; Zhao, J.; Edman, U.; Greene, P.J.; Santi, D. Trypanosoma brucei dihydrofolate reductase-thymidylate synthase: gene isolation and expression and characterization of the enzyme (1995), Mol. Biochem. Parasitol., 72, 11-22.
[Shaw 1999] Shaw, D.; Odom, J.D.; Dunlap, R.B. High expression and steady-state kinetic characterization of methionine site-directed mutants of Escherichia coli methionyl- and selenomethionyl-dihydrofolate reductase (1999), Biochim. Biophys. Acta, 1429, 401-410.
[Sirawaraporn 1997] Sirawaraporn, W.; Yongkiettrakul, S.; Sirawaraporn, R.; Yuthavong, Y.; Santi, D.V. Plasmodium falciparum: asparagine mutant at residue 108 of dihydrofolate reductase is an optimal antifolate-resistant single mutant (1997), Exp. Parasitol., 87, 245-252.
[Cinquina 2000] Cinquina, C.C.; Grogan, E.; Sun, R.; Lin, S.F.; Beardsley, G.P.; Miller, G. Dihydrofolate reductase from Kaposi's sarcoma-associated herpesvirus (2000), Virology, 268, 201-217.
[Tahar 2001] Tahar, R.; de Pecoulas, P.E.; Basco, L.K.; Chiadmi, M.; Mazabraud, A. Kinetic properties of dihydrofolate reductase from wild-type and mutant Plasmodium vivax expressed in Escherichia coli (2001), Mol. Biochem. Parasitol., 113, 241-249.
[Cella 1993] Cella, R.; Parisi, B. Dihydrofolate reductase and thymidylate synthase in plants: An open problem (1993), Physiol. Plant., 88, 509-521.
[Blecher 1993] Blecher, O.; Goldman, S.; Mevarech, M. High expression in Escherichia coli of the gene coding for dihydrofolate reductase of the extremely halophilic archaebacterium Haloferax volcanii. Reconstitution of the active enzyme and mutation studies (1993), Eur. J. Biochem., 216, 199-203.
[Nare 1997] Nare, B.; Hardy, L.W.; Beverley, S.M. The roles of pteridine reductase 1 and dihydrofolate reductase-thymidylate synthase in pteridine metabolism in the protozoan parasite Leishmania major (1997), J. Biol. Chem., 272, 13883-13891.
[Wilquet 1998] Wilquet, V.; Gaspar, J.A.; van de Lande, M.; van de Casteele, M.; Legrain, C.; Meiering, E.M.; Glansdorff, N. Purification and characterization of recombinant Thermotoga maritima dihydrofolate reductase (1998), Eur. J. Biochem., 255, 628-637.
[Japrung 2005] Japrung, D.; Chusacultanachai, S.; Yuvaniyama, J.; Wilairat, P.; Yuthavong, Y. A simple dual selection for functionally active mutants of Plasmodium falciparum dihydrofolate reductase with improved solubility (2005), Protein Eng. Des. Sel., 18, 457-464.
[Kao 2008] Kao, T.T.; Wang, K.C.; Chang, W.N.; Lin, C.Y.; Chen, B.H.; Wu, H.L.; Shi, G.Y.; Tsai, J.N.; Fu, T.F. Characterization and comparative studies of zebrafish and human recombinant dihydrofolate reductases-inhibition by folic acid and polyphenols (2008), Drug Metab. Dispos., 36, 508-516.
[Gloss 2008] Gloss, L.M.; Topping, T.B.; Binder, A.K.; Lohman, J.R. Kinetic folding of Haloferax volcanii and Escherichia coli dihydrofolate reductases: haloadaptation by unfolded state destabilization at high ionic strength (2008), J. Mol. Biol., 376, 1451-1462.
[Horst 2007] Horst, R.; Fenton, W.A.; Englander, S.W.; Wuethrich, K.; Horwich, A.L. Folding trajectories of human dihydrofolate reductase inside the GroEL GroES chaperonin cavity and free in solution (2007), Proc. Natl. Acad. Sci. USA, 104, 20788-20792.
[Aboge 2008] Aboge, G.O.; Jia, H.; Terkawi, M.A.; Goo, Y.K.; Nishikawa, Y.; Sunaga, F.; Namikawa, K.; Tsuji, N.; Igarashi, I.; Suzuki, H.; Fujisaki, K.; Xuan, X. Cloning, expression and characterization of Babesia gibsoni dihydrofolate reductase-thymidylate synthase: inhibitory effect of antifolates on its catalytic activity and the parasite proliferation (2008), Antimicrob. Agents Chemother., 52, 4072-4080.
[Groff 2009] Groff, D.; Thielges, M.C.; Cellitti, S.; Schultz, P.G.; Romesberg, F.E. Efforts toward the direct experimental characterization of enzyme microenvironments: tyrosine100 in dihydrofolate reductase (2009), Angew. Chem. Int. Ed. Engl., 48, 3478-3481.
[Bourne 2009] Bourne, C.R.; Bunce, R.A.; Bourne, P.C.; Berlin, K.D.; Barrow, E.W.; Barrow, W.W. Crystal structure of Bacillus anthracis dihydrofolate reductase with the dihydrophthalazine-based trimethoprim derivative RAB1 provides a structural explanation of potency and selectivity (2009), Antimicrob. Agents Chemother., 53, 3065-3073.
[Cody 2009b] Cody, V.; Pace, J.; Makin, J.; Piraino, J.; Queener, S.F.; Rosowsky, A. Correlations of inhibitor kinetics for Pneumocystis jirovecii and human dihydrofolate reductase with structural data for human active site mutant enzyme complexes (dagger) (double dagger) (2009), Biochemistry, 48, 1702-1711.
[Beierlein 2009] Beierlein, J.M.; Deshmukh, L.; Frey, K.M.; Vinogradova, O.; Anderson, A.C. The solution structure of Bacillus anthracis dihydrofolate reductase yields insight into the analysis of structure-activity relationships for novel inhibitors (2009), Biochemistry, 48, 4100-4108.
[Bolstad 2008] Bolstad, D.B.; Bolstad, E.S.; Frey, K.M.; Wright, D.L.; Anderson, A.C. Structure-based approach to the development of potent and selective inhibitors of dihydrofolate reductase from Cryptosporidium (2008), J. Med. Chem., 51, 6839-6852.
[Beierlein 2008] Beierlein, J.M.; Frey, K.M.; Bolstad, D.B.; Pelphrey, P.M.; Joska, T.M.; Smith, A.E.; Priestley, N.D.; Wright, D.L.; Anderson, A.C. Synthetic and crystallographic studies of a new inhibitor series targeting Bacillus anthracis dihydrofolate reductase (2008), J. Med. Chem., 51, 7532-7540.
[Gangjee 2009b] Gangjee, A.; Li, W.; Kisliuk, R.L.; Cody, V.; Pace, J.; Piraino, J.; Makin, J. Design, synthesis, and X-ray crystal structure of classical and nonclassical 2-amino-4-oxo-5-substituted-6-ethylthieno[2,3-d]pyrimidines as dual thymidylate synthase and dihydrofolate reductase inhibitors and as potential antitumor agents (2009), J. Med. Chem., 52, 4892-4902.
[Frey 2009] Frey, K.M.; Liu, J.; Lombardo, M.N.; Bolstad, D.B.; Wright, D.L.; Anderson, A.C. Crystal structures of wild-type and mutant methicillin-resistant Staphylococcus aureus dihydrofolate reductase reveal an alternate conformation of NADPH that may be linked to trimethoprim resistance (2009), J. Mol. Biol., 387, 1298-1308.
[Heaslet 2009] Heaslet, H.; Harris, M.; Fahnoe, K.; Sarver, R.; Putz, H.; Chang, J.; Subramanyam, C.; Barreiro, G.; Miller, J. Structural comparison of chromosomal and exogenous dihydrofolate reductase from Staphylococcus aureus in complex with the potent inhibitor trimethoprim (2009), Proteins, 76, 706-717.
[Chazarra 2010] Chazarra, S.; Aznar-Cervantes, S.; Sanchez-del-Campo, L.; Cabezas-Herrera, J.; Xiaofeng, W.; Cenis, J.L.; Rodriguez-Lopez, J.N. Purification and kinetic properties of human recombinant dihydrofolate reductase produced in Bombyx mori chrysalides (2010), Appl. Biochem. Biotechnol., 162, 1834-1846.
[Lee 2010] Lee, J.; Yennawar, N.H.; Gam, J.; Benkovic, S.J. Kinetic and structural characterization of dihydrofolate reductase from Streptococcus pneumoniae (2010), Biochemistry, 49, 195-206.
[Batruch 2010] Batruch, I.; Javasky, E.; Brown, E.D.; Organ, M.G.; Johnson, P.E. Thermodynamic and NMR analysis of inhibitor binding to dihydrofolate reductase (2010), Bioorg. Med. Chem., 18, 8485-8492.
[Murakami 2010] Murakami, C.; Ohmae, E.; Tate, S.; Gekko, K.; Nakasone, K.; Kato, C. Cloning and characterization of dihydrofolate reductases from deep-sea bacteria (2010), J. Biochem., 147, 591-599.
[Vanichtanankul 2011] Vanichtanankul, J.; Taweechai, S.; Yuvaniyama, J.; Vilaivan, T.; Chitnumsub, P.; Kamchonwongpaisan, S.; Yuthavong, Y. Trypanosomal dihydrofolate reductase reveals natural antifolate resistance (2011), ACS Chem. Biol., 6, 905-911.
[Czekster 2011] Czekster, C.M.; Vandemeulebroucke, A.; Blanchard, J.S. Kinetic and chemical mechanism of the dihydrofolate reductase from Mycobacterium tuberculosis (2011), Biochemistry, 50, 367-375.
[Evans 2010] Evans, R.M.; Behiry, E.M.; Tey, L.H.; Guo, J.; Loveridge, E.J.; Allemann, R.K. Catalysis by dihydrofolate reductase from the psychropiezophile Moritella profunda (2010), ChemBioChem, 11, 2010-2017.
[Beierlein 2010] Beierlein, J.M.; Karri, N.G.; Anderson, A.C. Targeted mutations of Bacillus anthracis dihydrofolate reductase condense complex structure-activity relationships (2010), J. Med. Chem., 53, 7327-7336.
[Wang 2012] Wang, W.; Gao, J.; Wang, J.; Liu, C.; Meng, Y. Cloning, expression and enzymatic properties analysis of dihydrofolate reductase gene from the silkworm, Bombyx mori (2012), Mol. Biol. Rep., 39, 10285-10291.
[Serrao 2017] Serrao, V.; Romanello, L.; Cassago, A.; de Souza, J.; Cheleski, J.; DeMarco, R.; Brandao-Neto, J.; Pereira, H. Structure and kinetics assays of recombinant Schistosoma mansoni dihydrofolate reductase (2017), Acta Trop., 170, 190-196 .
[Cody 2013] Cody, V.; Pace, J.; Queener, S.; Adair, O.; Gangjee, A. Kinetic and structural analysis for potent antifolate inhibition of Pneumocystis jirovecii, Pneumocystis carinii, and human dihydrofolate reductases and their active-site variants (2013), Antimicrob. Agents Chemother., 57, 2669-2677 .
[Lamb 2014] Lamb, K.M.; Lombardo, M.N.; Alverson, J.; Priestley, N.D.; Wright, D.L.; Anderson, A.C. Crystal structures of Klebsiella pneumoniae dihydrofolate reductase bound to propargyl-linked antifolates reveal features for potency and selectivity (2014), Antimicrob. Agents Chemother., 58, 7484-7491 .
[Bourne 2014] Bourne, C.; Wakeham, N.; Webb, N.; Nammalwar, B.; Bunce, R.; Berlin, K.; Barrow, W. The structure and competitive substrate inhibition of dihydrofolate reductase from Enterococcus faecalis reveal restrictions to cofactor docking (2014), Biochemistry, 53, 1228-1238 .
[Osorio 2013] Osorio, E.; Aguilera, C.; Naranjo, N.; Mari­n, M.; Muskus, C. Biochemical characterization of the bifunctional enzyme dihydrofolate reductase-thymidylate synthase from Leishmania (Viannia) and its evaluation as a drug target (2013), Biomedica, 33, 393-401 .
[Hughes 2015] Hughes, L.; Carton, R.; Minguzzi, S.; McEntee, G.; Deinum, E.E.; OConnell, M.J.; Parle-McDermott, A. An active second dihydrofolate reductase enzyme is not a feature of rat and mouse, but they do have activity in their mitochondria (2015), FEBS Lett., 589, 1855-1862 .
[Gibson 2016] Gibson, M.W.; Dewar, S.; Ong, H.B.; Sienkiewicz, N.; Fairlamb, A.H. Trypanosoma brucei DHFR-TS revisited characterisation of a bifunctional and highly unstable recombinant dihydrofolate reductase-thymidylate synthase (2016), PLoS Negl. Trop. Dis., 10, e0004714 .
[Lim 2014] Lim, S.I.; Mizuta, Y.; Takasu, A.; Kim, Y.H.; Kwon, I. Site-specific bioconjugation of a murine dihydrofolate reductase enzyme by copper(I)-catalyzed azide-alkyne cycloaddition with retained activity (2014), PLoS ONE, 9, e98403 .
[Perez-Abraham 2016] Perez-Abraham, R.; Sanchez, K.; Alfonso, M.; Gubler, U.; Siekierka, J.; Goodey, N. Expression, purification and enzymatic characterization of Brugia malayi dihydrofolate reductase (2016), Protein Expr. Purif., 128, 81-85 .
[BRENDA reference 764013] BRENDA reference 764013 
[Labine 2020] Labine, M.; DePledge, L.; Feirer, N.; Greenwich, J.; Fuqua, C.; Allen, K. Enzymatic and mutational analysis of the PruA pteridine reductase required for pterin-dependent control of biofilm formation in Agrobacterium tumefaciens (2020), J. Bacteriol., 202, e00098-20 .
[Tassone 2021] Tassone, G.; Landi, G.; Linciano, P.; Francesconi, V.; Tonelli, M.; Tagliazucchi, L.; Costi, M.P.; Mangani, S.; Pozzi, C. Evidence of pyrimethamine and cycloguanil analogues as dual inhibitors of Trypanosoma brucei pteridine reductase and dihydrofolate reductase (2021), Pharmaceuticals, 14, 636 .
[Tobias 2018] Tobias, A.M.; Toska, D.; Lange, K.; Eck, T.; Bhat, R.; Janson, C.A.; Rotella, D.P.; Gubler, U.; Goodey, N.M. Expression, purification, and inhibition profile of dihydrofolate reductase from the filarial nematode Wuchereria bancrofti (2018), PLoS ONE, 13, e0197173 .